Complex: ADCYAP1R1-GIPR complex
Species: Homo sapiens
Database: CORUM
Description: The PAC1R/GIPR heterocomplex suppressed signaling events downstream of PAC1R, including cAMP production, serum response element and calcium signaling, and beta-arrestin recruitment. Over-expression of GIPR suppressed PACAP/PAC1R-mediated neuronal differentiation and the differentiation markers expression in SH-SY5Y cells. GIPR regulates neuronal differentiation through heterocomplex formation with PAC1R.
Synonyms: PAC1R-GIPR heterocomplex
Functions: plasma membrane; G protein-coupled receptor signaling pathway; neuron differentiation; gastric inhibitory peptide signaling pathway
Cell line: HEK293 cells
Purification: bioluminescence resonance energy transfer
Reference: PMID 33078390

Subunits (2):
- ADCYAP1R1 (ADCYAP receptor type I): Pituitary adenylate cyclase-activating polypeptide type I receptor
- GIPR (gastric inhibitory polypeptide receptor): Gastric inhibitory polypeptide receptor
